Organism: Homo sapiens
Source: UniProt keyword, keyword

Members (3854):
LILRA6, LILRB1, LILRB2, LILRB3, LILRB4, LILRB5, LIM2, LINGO1, LINGO2, LINGO3, LINGO4, LIPF, LIPG, LIPH, LIPI, LIPK, LIPM, LIPN, LMAN1, LMAN1L, LMAN2, LMAN2L, LMNB1, LORICRIN, LOX, LOXL1, LOXL2, LOXL3, LOXL4, LPA, LPAL2, LPAR1, LPAR4, LPAR5, LPAR6, LPL, LPO, LRFN1, LRFN2, LRFN3, LRFN4, LRFN5, LRG1, LRIG1, LRIG2, LRIG3, LRIT1, LRIT2, LRIT3, LRP1
LRP10, LRP11, LRP12, LRP1B, LRP2, LRP3, LRP4, LRP5, LRP6, LRP8, LRRC24, LRRC26, LRRC32, LRRC38, LRRC4, LRRC4B, LRRC4C, LRRC52, LRRC55, LRRC8A, LRRC8B, LRRC8C, LRRC8D, LRRC8E, LRRN1, LRRN2, LRRN3, LSAMP, LSR, LTBP1, LTBP2, LTBP3, LTBP4, LTBR, LTF, LTK, LUM, LY6D, LY6E, LY6G5B, LY6G5C, LY6G6C, LY6G6D, LY6G6F, LY6H, LY6L, LY6S, LY75, LY86, LY9
LY96, LYG1, LYG2, LYNX1, LYPD1, LYPD6, LYPD6B, LYVE1, LYZ, LYZL1, LYZL2, LYZL4, LYZL6, M6PR, MADCAM1, MAG, MAGT1, MALRD1, MALT1, MAMDC4, MAN1A1, MAN1A2, MAN1B1, MAN1C1, MAN2A1, MAN2A2, MAN2B1, MANBA, MANF, MAPT, MARCO, MASP1, MASP2, MAT1A, MATN1, MATN2, MATN3, MATN4, MBL2, MC2R, MC4R, MCAM, MCHR1, MCOLN1, MCOLN2, MCOLN3, MDGA1, MDGA2, MDK, MEGF10
MEGF11, MEGF6, MEGF8, MEGF9, MELTF, MEP1A, MEP1B, MERTK, MET, METRN, METRNL, MFAP2, MFAP3, MFAP3L, MFAP5, MFGE8, MFNG, MFRP, MFSD2A, MGAM, MGAM2, MGAT1, MGAT2, MGAT5, MGAT5B, MGP, MIA, MICA, MICB, MICU1, MICU2, MICU3, MIEN1, MILR1, MLNR, MLYCD, MME, MMEL1, MMP1, MMP10, MMP11, MMP12, MMP13, MMP14, MMP15, MMP16, MMP17, MMP19, MMP2, MMP20
MMP21, MMP23B, MMP24, MMP25, MMP27, MMP28, MMP3, MMP8, MMP9, MMRN1, MMRN2, MOCS3, MOG, MOXD1, MOXD2P, MPEG1, MPL, MPO, MPST, MPZ, MPZL1, MPZL2, MPZL3, MR1, MRC1, MRC2, MS4A1, MS4A2, MSLN, MSMB, MSMP, MSR1, MSRA, MST1, MST1L, MST1R, MSTN, MTNR1A, MTNR1B, MTTP, MUC1, MUC12, MUC13, MUC16, MUC17, MUC19, MUC2, MUC3A, MUC3B, MUC4
MUC5AC, MUC5B, MUC6, MUSK, MXRA5, MXRA8, MYBPC3, MYBPHL, MYCBP2, MYLK, MYOC, MYOM1, MYPN, MZB1, NAAA, NAALADL1, NAGA, NAGPA, NALCN, NALF1, NAPSA, NBL1, NBPF26, NCAM1, NCAM2, NCAN, NCR1, NCR2, NCR3, NCR3LG1, NCSTN, NDP, NDST1, NDST2, NDST3, NDST4, NDUFA2, NDUFA8, NDUFAF8, NDUFB7, NDUFS5, NECTIN1, NECTIN2, NECTIN3, NECTIN4, NEGR1, NELL1, NELL2, NEO1, NETO1
NETO2, NFAM1, NFASC, NGB, NGF, NGFR, NID1, NID2, NLGN1, NLGN2, NLGN3, NLGN4X, NLGN4Y, NLRP3, NMBR, NME8, NMUR1, NMUR2, NODAL, NOG, NOTCH1, NOTCH2, NOTCH2NLA, NOTCH2NLB, NOTCH2NLC, NOTCH2NLR, NOTCH3, NOTCH4, NOX4, NPBWR1, NPBWR2, NPC1, NPC1L1, NPC2, NPFFR1, NPFFR2, NPHS1, NPM1, NPNT, NPPA, NPPB, NPPC, NPR1, NPR2, NPR3, NPSR1, NPTN, NPTX1, NPTX2, NPTXR
NPY1R, NPY2R, NPY4R, NPY4R2, NPY5R, NPY6R, NR1D2, NRCAM, NRG1, NRG2, NRG3, NRG4, NRP1, NRP2, NRROS, NRTN, NRXN1, NRXN2, NRXN3, NT5E, NTF3, NTF4, NTM, NTN1, NTN3, NTN4, NTN5, NTNG1, NTNG2, NTRK1, NTRK2, NTRK3, NTSR1, NTSR2, NUP155, NUP62, OBP2A, OBP2B, OBSCN, OBSL1, OC90, OCLN, OGN, OIT3, OLFM1, OLFM2, OLFM3, OLFM4, OLFML1, OLFML2A
OLFML2B, OLFML3, OLR1, OMA1, OMD, OPA1, OPCML, OPN1LW, OPN1MW, OPN1MW2, OPN1MW3, OPN1SW, OPN3, OPN4, OPN5, OPRD1, OPRK1, OPRL1, OPRM1, OPTC, OR10A2, OR10A3, OR10A4, OR10A5, OR10A6, OR10AD1, OR10AG1, OR10C1, OR10D3, OR10D4P, OR10G2, OR10G3, OR10G4, OR10G6, OR10G7, OR10G8, OR10G9, OR10H1, OR10H2, OR10H3, OR10H4, OR10H5, OR10J1, OR10J3, OR10J4, OR10J5, OR10J6P, OR10Q1, OR10R2, OR10S1
OR10T2, OR10V1, OR10X1, OR10Z1, OR11A1, OR11G2, OR11H1, OR11H12, OR11H2, OR11H4, OR11H6, OR11H7, OR11L1, OR12D1, OR12D2, OR12D3, OR13A1, OR13C2, OR13C3, OR13C4, OR13C5, OR13C8, OR13C9, OR13D1, OR13F1, OR13G1, OR13H1, OR13J1, OR14A16, OR14A2, OR14C36, OR14I1, OR14J1, OR14K1, OR1A1, OR1A2, OR1B1, OR1C1, OR1D2, OR1D4, OR1D5, OR1E2, OR1E3, OR1F1, OR1F12P, OR1F2P, OR1G1, OR1J1, OR1J2, OR1J4
OR1K1, OR1L1, OR1L3, OR1L4, OR1L6, OR1L8, OR1M1, OR1N1, OR1N2, OR1P1, OR1Q1, OR1S1, OR1S2, OR2A1, OR2A12, OR2A14, OR2A25, OR2A5, OR2AE1, OR2AG1, OR2AG2, OR2AJ1, OR2AK2, OR2AP1, OR2AT4, OR2B11, OR2B2, OR2B3, OR2B6, OR2B8, OR2C1, OR2C3, OR2F1, OR2F2, OR2G2, OR2G3, OR2G6, OR2H1, OR2H2, OR2I1, OR2J1, OR2J2, OR2J3, OR2K2, OR2L13, OR2L2, OR2L3, OR2L5, OR2L8, OR2M2
OR2M3, OR2M4, OR2M5, OR2M7, OR2S2, OR2T1, OR2T10, OR2T11, OR2T12, OR2T2, OR2T27, OR2T29, OR2T3, OR2T33, OR2T34, OR2T35, OR2T4, OR2T5, OR2T6, OR2T7, OR2T8, OR2V1, OR2V2, OR2W1, OR2W5P, OR2W6P, OR2Y1, OR3A1, OR3A2, OR3A3, OR3A4P, OR4A15, OR4A16, OR4A47, OR4A5, OR4A8, OR4B1, OR4C11, OR4C12, OR4C13, OR4C15, OR4C16, OR4C3, OR4C45, OR4C46, OR4C5, OR4C6, OR4D1, OR4D11, OR4D2
OR4D5, OR4D6, OR4D9, OR4E1, OR4E2, OR4F15, OR4F17, OR4F21, OR4F3, OR4F4, OR4F5, OR4F6, OR4K1, OR4K13, OR4K14, OR4K15, OR4K17, OR4K2, OR4K3, OR4K5, OR4L1, OR4M1, OR4M2, OR4M2B, OR4N2, OR4N4, OR4N4C, OR4N5, OR4P4, OR4Q2, OR4Q3, OR4S1, OR4S2, OR4X1, OR4X2, OR51A2, OR51A4, OR51A7, OR51B2, OR51B4, OR51B5, OR51B6, OR51C1, OR51D1, OR51E1, OR51E2, OR51F1, OR51F2, OR51G1, OR51G2
OR51H1, OR51I1, OR51I2, OR51J1, OR51L1, OR51M1, OR51Q1, OR51S1, OR51V1, OR52A1, OR52A4P, OR52B2, OR52B4, OR52B6, OR52D1, OR52E1, OR52E2, OR52E4, OR52E5, OR52E8, OR52H1, OR52I1, OR52I2, OR52J3, OR52K1, OR52K2, OR52L1, OR52L2P, OR52M1, OR52N1, OR52N2, OR52N4, OR52N5, OR52P1, OR52R1, OR52Z1P, OR56A1, OR56A3, OR56A4, OR56A5, OR56B1, OR56B2, OR56B4, OR5A1, OR5A2, OR5AC1, OR5AC2, OR5AK2, OR5AK3P, OR5AL1
OR5AN1, OR5AP2, OR5AR1, OR5AS1, OR5AU1, OR5B12, OR5B17, OR5B2, OR5B21, OR5B3, OR5BS1, OR5C1, OR5D18, OR5F1, OR5G3, OR5H1, OR5H14, OR5H15, OR5H2, OR5H6, OR5H8, OR5I1, OR5J2, OR5K1, OR5K2, OR5K3, OR5K4, OR5L1, OR5L2, OR5M1, OR5M10, OR5M11, OR5M3, OR5M8, OR5M9, OR5P2, OR5P3, OR5T3, OR5V1, OR6A2, OR6B1, OR6B2, OR6B3, OR6C1, OR6C2, OR6C3, OR6C4, OR6C6, OR6C68, OR6C70
OR6C74, OR6C75, OR6C76, OR6F1, OR6J1, OR6K2, OR6K3, OR6K6, OR6M1, OR6N1, OR6N2, OR6P1, OR6Q1, OR6S1, OR6T1, OR6V1, OR6X1, OR6Y1, OR7A10, OR7A17, OR7A2P, OR7A5, OR7C1, OR7C2, OR7D2, OR7D4, OR7E24, OR7G1, OR7G2, OR7G3, OR8A1, OR8B12, OR8B2, OR8B3, OR8B4, OR8B8, OR8D1, OR8D2, OR8D4, OR8G1, OR8G2P, OR8G3, OR8G5, OR8H1, OR8H2, OR8H3, OR8I2, OR8J1, OR8J2, OR8J3
OR8K3, OR8K5, OR8S1, OR8U1, OR8U3, OR8U8, OR8U9, OR9A1P, OR9A4, OR9G1, OR9G4, OR9G9, OR9H1, OR9I1, OR9K2, OR9Q1, OR9Q2, ORM1, ORM2, OS9, OSCAR, OSM, OSMR, OTOG, OTOGL, OTOL1, OTOR, OVCH1, OVCH2, OVGP1, OXER1, OXGR1, OXT, OXTR, P0DOX2, P0DOX3, P0DOX4, P0DOX5, P0DOX6, P0DOX7, P0DOX8, P2RX1, P2RX2, P2RX3, P2RX4, P2RX5, P2RX6, P2RX7, P2RY1, P2RY10
P2RY11, P2RY12, P2RY13, P2RY14, P2RY2, P2RY4, P2RY6, P4HB, PAEP, PALLD, PAM, PAMR1, PANX1, PAPLN, PAPPA, PAPPA2, PATE1, PATE2, PATE3, PATE4, PCDH15, PCDH19, PCDHA4, PCDHA7, PCDHB14, PCDHB6, PCDHB8, PCNA, PCOLCE, PCOLCE2, PCSK1, PCSK2, PCSK9, PDCD1, PDCD1LG2, PDGFA, PDGFB, PDGFC, PDGFD, PDGFRA, PDGFRB, PDGFRL, PDIA2, PDIA3, PDIA4, PDIA5, PDIA6, PDILT, PDYN, PEAR1
PEBP1, PECAM1, PENK, PEX2, PF4, PF4V1, PGA3, PGA4, PGA5, PGAP4, PGAP6, PGC, PGF, PGLYRP1, PGLYRP2, PGLYRP3, PGLYRP4, PHEX, PHF20, PI3, PIEZO1, PIEZO2, PIGK, PIGR, PIGT, PIK3IP1, PINLYP, PIP, PITRM1, PKD1, PKD1L1, PKD1L2, PKD1L3, PKD2, PKD2L1, PLA1A, PLA2G10, PLA2G15, PLA2G1B, PLA2G2A, PLA2G2C, PLA2G2D, PLA2G2E, PLA2G2F, PLA2G3, PLA2G5, PLA2R1, PLAT, PLAU, PLAUR
PLBD1, PLBD2, PLD3, PLD4, PLG, PLGLA, PLGLB1, PLOD3, PLP1, PLTP, PLXNA1, PLXNA2, PLXNA3, PLXNA4, PLXNB1, PLXNB2, PLXNB3, PLXNC1, PLXND1, PMCH, PMEL, PMP2, PNLIP, PNLIPRP1, PNLIPRP2, PNLIPRP3, PNOC, PODXL2, POFUT1, POFUT2, POGLUT1, POMC, POMGNT1, PON1, PON2, PON3, POSTN, PPBP, PPP1CC, PPT1, PPT2, PRCP, PRDX1, PRDX2, PRDX3, PRDX4, PRDX5, PRELP, PRF1, PRG2
PRG3, PRG4, PRIMA1, PRKAR1A, PRKAR1B, PRKCSH, PRKG1, PRL, PRLHR, PRLR, PRM1, PRND, PRNP, PROC, PROCR, PROK1, PROK2, PROKR1, PROKR2, PROS1, PROZ, PRPH2, PRRG1, PRRG2, PRRG3, PRRG4, PRSS1, PRSS12, PRSS2, PRSS21, PRSS22, PRSS23, PRSS27, PRSS29P, PRSS3, PRSS33, PRSS35, PRSS36, PRSS37, PRSS38, PRSS3P2, PRSS41, PRSS42P, PRSS45P, PRSS46P, PRSS47P, PRSS48, PRSS50, PRSS51, PRSS53
PRSS54, PRSS55, PRSS56, PRSS57, PRSS58, PRSS8, PRTG, PRTN3, PSAP, PSAPL1, PSCA, PSG1, PSG11, PSG2, PSG3, PSG4, PSG5, PSG6, PSG7, PSG8, PSG9, PSPN, PTAFR, PTCRA, PTGDR, PTGDR2, PTGDS, PTGER1, PTGER2, PTGER4, PTGFR, PTGFRN, PTGIR, PTGS1, PTGS2, PTH1R, PTK7, PTN, PTP4A1, PTP4A2, PTP4A3, PTPN22, PTPRD, PTPRF, PTPRG, PTPRH, PTPRK, PTPRM, PTPRN, PTPRS
PTPRT, PTPRU, PTPRZ1, PTX3, PTX4, PVR, PXDN, PXDNL, PZP, Q1T7F1, Q9N2J8, Q9N2K0, QPCT, QPCTL, QSOX1, QSOX2, RAB27A, RAB27B, RAET1E, RAET1G, RAET1L, RAMP1, RAMP2, RAMP3, RANBP2, RARRES2, RBP4, RCVRN, RECK, REG1A, REG1B, REG3A, REG3G, REG4, RELN, RELT, REN, RET, RETN, RETNLB, RFNG, RGMA, RGMB, RGR, RHO, RLN1, RLN2, RLN3, RNASE1, RNASE11
RNASE2, RNASE3, RNASE4, RNASE6, RNASE7, RNASE8, RNASE9, RNASET2, RNF43, ROBO1, ROBO2, ROBO3, ROBO4, ROM1, ROR1, ROR2, RRH, RRM1, RS1, RSPO1, RSPO2, RSPO3, RSPO4, RTBDN, RTN4R, RTN4RL2, RXFP1, RXFP2, RXFP3, RXFP4, RYK, S100A11, S100A3, S100A7, S1PR1, SAP30L, SBSPON, SCARA5, SCARB1, SCARB2, SCARF1, SCARF2, SCART1, SCG5, SCGB1A1, SCGB3A1, SCGB3A2, SCN10A, SCN11A, SCN1A
SCN1B, SCN2A, SCN2B, SCN3A, SCN3B, SCN4A, SCN4B, SCN5A, SCN7A, SCN8A, SCN9A, SCNN1A, SCNN1B, SCNN1G, SCO1, SCO2, SCTR, SCUBE1, SCUBE2, SCUBE3, SDK1, SDK2, SECTM1, SEL1L, SELE, SELL, SELP, SELPLG, SEMA3A, SEMA3B, SEMA3C, SEMA3D, SEMA3E, SEMA3F, SEMA3G, SEMA4A, SEMA4B, SEMA4C, SEMA4D, SEMA4F, SEMA4G, SEMA5A, SEMA5B, SEMA6A, SEMA6B, SEMA6C, SEMA6D, SEMA7A, SEMG1, SERPINB10
SERPINB2, SERPINC1, SERPINF2, SERPING1, SEZ6, SEZ6L, SEZ6L2, SFRP1, SFRP2, SFRP4, SFRP5, SFTPA1, SFTPA2, SFTPB, SFTPC, SFTPD, SGCB, SGCD, SGCG, SGCZ, SGK1, SGSH, SHBG, SI, SIGIRR, SIGLEC1, SIGLEC10, SIGLEC11, SIGLEC12, SIGLEC14, SIGLEC15, SIGLEC16, SIGLEC5, SIGLEC6, SIGLEC7, SIGLEC8, SIGLEC9, SIRPA, SIRPB1, SIRPB2, SIRPD, SIRPG, SIT1, SLAMF1, SLAMF6, SLAMF7, SLAMF8, SLAMF9, SLC12A2, SLC12A3
SLC12A4, SLC12A5, SLC12A6, SLC12A7, SLC18A2, SLC31A1, SLC34A1, SLC34A2, SLC34A3, SLC36A1, SLC38A1, SLC38A2, SLC38A3, SLC38A4, SLC38A5, SLC38A6, SLC38A9, SLC39A4, SLC3A1, SLC3A2, SLC46A1, SLC4A7, SLC4A8, SLC52A3, SLC5A1, SLC5A2, SLC6A1, SLC6A12, SLC6A13, SLC6A2, SLC6A3, SLC6A4, SLC6A5, SLC7A10, SLC7A11, SLC7A13, SLC7A5, SLC7A6, SLC7A7, SLC7A8, SLC7A9, SLCO1A2, SLCO1B1, SLCO1B3, SLCO1B3-SLCO1B7, SLCO1B7, SLCO1C1, SLCO2A1, SLCO2B1, SLCO3A1
SLCO4A1, SLCO4C1, SLCO5A1, SLCO6A1, SLIT1, SLIT2, SLIT3, SLITRK2, SLPI, SLURP1, SLURP2, SMIM1, SMO, SMOC1, SMOC2, SMPD1, SMPDL3A, SMPDL3B, SNED1, SOAT1, SOD1, SOD3, SORCS2, SORL1, SORT1, SOST, SOSTDC1, SPACA3, SPACA4, SPACA5B, SPACA6, SPADH, SPAM1, SPARC, SPARCL1, SPEG, SPINK1, SPINK13, SPINK14, SPINK2, SPINK4, SPINK5, SPINK6, SPINK7, SPINK8, SPINK9, SPINT1, SPINT2, SPINT3, SPINT4
SPOCK1, SPOCK2, SPOCK3, SPON1, SPON2, SPP2, SPRR2A, SQOR, SRGN, SRPX, SRPX2, SRXN1, SSC4D, SSC5D, SSPOP, SSR4, SST, SSTR1, SSTR2, SSTR3, SSTR4, SSTR5, ST14, ST3GAL1, ST3GAL2, ST3GAL3, ST3GAL4, ST3GAL5, ST6GAL1, ST6GAL2, ST6GALNAC1, ST6GALNAC2, ST6GALNAC3, ST6GALNAC4, ST6GALNAC5, ST6GALNAC6, ST8SIA1, ST8SIA2, ST8SIA3, ST8SIA4, ST8SIA5, ST8SIA6, STAB1, STAB2, STC1, STC2, STS, SUCNR1, SUMF1, SUMF2
SUN1, SUN2, SUSD1, SUSD2, SUSD3, SUSD4, SUSD5, SUSD6, SVEP1, SYCN, SYNE1, SYNE2, SYNE3, SYNE4, SYT10, SYT3, SYT6, SYT9, TAAR1, TAAR2, TAAR3P, TAAR5, TAAR6, TAAR8, TAAR9, TACR1, TACR2, TACR3, TACSTD2, TAPBP, TAPBPL, TARM1, TBXA2R, TCN1, TCN2, TECTA, TECTB, TEK, TENM1, TENM2, TENM3, TENM4, TESC, TF, TFF1, TFF2, TFF3, TFPI, TFPI2, TFR2
TFRC, TG, TGFA, TGFB1, TGFB2, TGFB3, TGFBI, TGFBR1, TGFBR2, TGFBR3, TGFBR3L, TGM2, THBD, THBS1, THBS2, THBS3, THBS4, THPO, THSD1, THSD7A, THSD7B, THY1, TIE1, TIGIT, TIMD4, TIMM10, TIMM10B, TIMM13, TIMM17A, TIMM17B, TIMM22, TIMM8A, TIMM8B, TIMM9, TIMP1, TIMP2, TIMP3, TIMP4, TINAG, TINAGL1, TIRAP, TLL1, TLL2, TLR1, TLR2, TLR3, TLR4, TLR5, TLR6, TLR8
TLR9, TMEFF1, TMEFF2, TMEM106B, TMEM190, TMEM25, TMEM266, TMEM30A, TMEM67, TMEM81, TMEM87A, TMEM8B, TMEM95, TMIGD1, TMIGD2, TMPRSS11A, TMPRSS11B, TMPRSS11D, TMPRSS11E, TMPRSS11F, TMPRSS12, TMPRSS13, TMPRSS15, TMPRSS2, TMPRSS3, TMPRSS4, TMPRSS5, TMPRSS6, TMPRSS7, TMPRSS9, TMX1, TMX2, TMX3, TMX4, TNC, TNF, TNFAIP6, TNFRSF10A, TNFRSF10B, TNFRSF10C, TNFRSF10D, TNFRSF11A, TNFRSF11B, TNFRSF12A, TNFRSF13B, TNFRSF13C, TNFRSF14, TNFRSF17, TNFRSF18, TNFRSF19
TNFRSF1A, TNFRSF1B, TNFRSF21, TNFRSF25, TNFRSF4, TNFRSF6B, TNFRSF8, TNFRSF9, TNFSF12, TNFSF13, TNFSF13B, TNFSF14, TNFSF15, TNFSF18, TNFSF4, TNFSF8, TNMD, TNN, TNR, TNXB, TPBG, TPBGL, TPO, TPP1, TPSAB1, TPSB2, TPSD1, TPSG1, TPST1, TPST2, TRA, TRAC, TRAT1, TRAV1-1, TRAV1-2, TRAV10, TRAV12-1, TRAV12-2, TRAV12-3, TRAV13-1, TRAV13-2, TRAV14DV4, TRAV16, TRAV17, TRAV18, TRAV19, TRAV2, TRAV20, TRAV21, TRAV22
TRAV23DV6, TRAV24, TRAV25, TRAV26-1, TRAV26-2, TRAV27, TRAV29DV5, TRAV3, TRAV30, TRAV34, TRAV35, TRAV36DV7, TRAV38-1, TRAV38-2DV8, TRAV39, TRAV4, TRAV40, TRAV41, TRAV5, TRAV6, TRAV7, TRAV8-1, TRAV8-2, TRAV8-3, TRAV8-4, TRAV8-6, TRAV9-1, TRAV9-2, TRB, TRBC1, TRBC2, TRBV10-1, TRBV10-2, TRBV10-3, TRBV11-1, TRBV11-2, TRBV11-3, TRBV12-3, TRBV12-4, TRBV12-5, TRBV13, TRBV14, TRBV16, TRBV18, TRBV19, TRBV2, TRBV20-1, TRBV23-1, TRBV24-1, TRBV25-1
TRBV27, TRBV28, TRBV29-1, TRBV3-1, TRBV30, TRBV4-1, TRBV4-2, TRBV4-3, TRBV5-1, TRBV5-3, TRBV5-4, TRBV5-5, TRBV5-6, TRBV5-7, TRBV5-8, TRBV6-1, TRBV6-2, TRBV6-3, TRBV6-4, TRBV6-5, TRBV6-6, TRBV6-7, TRBV6-8, TRBV6-9, TRBV7-2, TRBV7-4, TRBV7-6, TRBV7-7, TRBV7-8, TRBV7-9, TRBV9, TRDC, TRDN, TRDV1, TRDV2, TRDV3, TREH, TREM1, TREM2, TREML1, TREML2, TREML4, TRGC1, TRGC2, TRGV1, TRGV10, TRGV2, TRGV3, TRGV4, TRGV5
TRGV8, TRGV9, TRHDE, TRHR, TRIAP1, TRIM72, TRIO, TRMU, TRNT1, TRPA1, TRPC1, TRPC4, TRPC5, TRPM2, TRPM4, TSHB, TSHR, TSLP, TSPAN10, TSPAN14, TSPAN15, TSPAN17, TSPAN33, TSPAN5, TTN, TTYH1, TTYH2, TTYH3, TUSC3, TXN, TXN2, TXNDC11, TXNDC12, TXNDC16, TXNDC17, TXNDC2, TXNDC5, TXNDC8, TXNIP, TXNL1, TXNL4A, TXNRD1, TXNRD2, TXNRD3, TYRO3, TYROBP, TYRP1, UBE2D3, UBE2N, UHRF2
ULBP1, ULBP2, ULBP3, UMOD, UMODL1, UNC5A, UNC5B, UNC5C, UNC5D, UPK1A, UPP2, UQCRFS1, UQCRFS1P1, UQCRH, UQCRHL, USH2A, USP5, UTS2, UTS2B, UTS2R, VAPA, VASN, VCAM1, VCAN, VEGFA, VEGFB, VEGFC, VEGFD, VIPR1, VIPR2, VIT, VKORC1, VKORC1L1, VLDLR, VMO1, VN1R17P, VPREB1, VPREB3, VSIG1, VSIG10, VSIG10L, VSIG10L2, VSIG2, VSIG4, VSIG8, VSIR, VSTM1, VSTM2A, VSTM2B, VSTM2L
VSTM4, VTCN1, VTN, VWA1, VWA2, VWCE, VWDE, VWF, WFDC1, WFDC10A, WFDC12, WFDC13, WFDC2, WFDC3, WFDC5, WFDC6, WFDC8, WFIKKN1, WFIKKN2, WIF1, WNT1, WNT10A, WNT10B, WNT11, WNT16, WNT2, WNT2B, WNT3, WNT3A, WNT4, WNT5A, WNT5B, WNT6, WNT7A, WNT7B, WNT8A, WNT8B, WNT9A, WNT9B, XCL1, XCL2, XCR1, XDH, XK, XXYLT1, XYLT1, XYLT2, ZACN, ZAN, ZP1
ZP2, ZP3, ZP4, ZPLD1

Category: Disulfide bond (part 2 of 2)